Tretinoin (part 5 of 15)
Homo sapiens, Comparative Toxicogenomics Database, MeSH D014212

- [Tretinoin co-treated with Arsenic Trioxide] results in increased expression of CCL2 mRNA (PMID 15894607)
- [Arsenic Trioxide co-treated with Tretinoin] results in increased expression of CCL20 mRNA (PMID 19828696)
- [Arsenic Trioxide co-treated with Tretinoin] results in increased expression of CCL22 mRNA (PMID 19828696)
- [Arsenic Trioxide co-treated with Tretinoin] results in increased expression of CCL24 mRNA (PMID 19828696)
- [Arsenic Trioxide co-treated with Tretinoin] results in increased expression of CCL4 mRNA (PMID 19828696)
- [Arsenic Trioxide co-treated with Tretinoin] results in increased expression of CCL7 mRNA (PMID 19828696)
- [Arsenic Trioxide co-treated with Tretinoin] results in increased expression of CCL7 protein (PMID 19828696)
- CCNA1 protein results in increased susceptibility to Tretinoin (PMID 16517207)
- Tretinoin affects the reaction [Cisplatin results in increased activity of [CDK2 protein binds to CCNA2 protein]] (PMID 12012012)
- Tretinoin inhibits the reaction [[[PDGFB protein binds to PDGFB protein] which co-treated with INS protein] results in increased expression of CCNA2 protein] (PMID 11348869)
- Tretinoin promotes the reaction [Tetradecanoylphorbol Acetate results in increased expression of CCNA2 protein] (PMID 12421932)
- acetylleucyl-leucyl-norleucinal inhibits the reaction [Tretinoin results in increased degradation of and results in decreased expression of CCND1 protein] (PMID 16024653)
- Arsenic Trioxide promotes the reaction [Tretinoin results in decreased expression of CCND1 protein] (PMID 30093655)
- CCND1 protein results in decreased susceptibility to Tretinoin (PMID 11595732)
- Lithium Chloride inhibits the reaction [Tretinoin results in increased degradation of and results in decreased expression of CCND1 protein] (PMID 16024653)
- SB 216763 inhibits the reaction [Tretinoin results in increased degradation of and results in decreased expression of CCND1 protein] (PMID 16024653)
- Tretinoin inhibits the reaction [Benzo(a)pyrene results in increased expression of CCND1 protein] (PMID 16406622)
- Tretinoin inhibits the reaction [IGF1 protein results in increased expression of CCND1 protein] (PMID 16565789)
- Tretinoin inhibits the reaction [[[PDGFB protein binds to PDGFB protein] which co-treated with INS protein] results in increased expression of CCND1 protein] (PMID 11348869)
- Tretinoin promotes the reaction [Arsenic Trioxide results in decreased expression of CCND1 protein] (PMID 30093655)
- Tretinoin results in increased degradation of and results in decreased expression of CCND1 protein (PMID 16024653)
- 4-(4-fluorophenyl)-2-(4-hydroxyphenyl)-5-(4-pyridyl)imidazole inhibits the reaction [Tretinoin promotes the reaction [CPG-oligonucleotide results in increased expression of CCND3 protein]] (PMID 17209053)
- acetylleucyl-leucyl-norleucinal inhibits the reaction [Tretinoin results in increased degradation of and results in decreased expression of CCND3 protein] (PMID 16024653)
- alpha-cyano-(3,4-dihydroxy)-N-benzylcinnamide inhibits the reaction [Tretinoin results in increased expression of CCND3 protein] (PMID 16920920)
- Ro 41-5253 inhibits the reaction [Tretinoin promotes the reaction [CPG-oligonucleotide results in increased expression of CCND3 protein]] (PMID 17209053)
- Tretinoin promotes the reaction [CPG-oligonucleotide results in increased expression of CCND3 protein] (PMID 17209053)
- Tretinoin promotes the reaction [Tetradecanoylphorbol Acetate results in increased expression of CCND3 protein] (PMID 12421932)
- Tretinoin results in increased degradation of and results in decreased expression of CCND3 protein (PMID 16024653)
- [Tretinoin results in increased secretion of IL10 protein] promotes the reaction [CPG-oligonucleotide results in increased expression of CCND3 protein] (PMID 17209053)
- Ro 41-5253 inhibits the reaction [Tretinoin promotes the reaction [Tetradecanoylphorbol Acetate results in increased expression of CCNE1 protein]] (PMID 12421932)
- [Tretinoin co-treated with caffeic acid phenethyl ester] inhibits the reaction [CDK2 protein binds to CCNE1 protein] (PMID 16766008)
- Tretinoin inhibits the reaction [CDK2 protein binds to CCNE1 protein] (PMID 16766008)
- Tretinoin promotes the reaction [CDK2 protein binds to CCNE1 protein] (PMID 16765349)
- Tretinoin promotes the reaction [Tetradecanoylphorbol Acetate results in increased expression of CCNE1 protein] (PMID 12421932)
- Tretinoin inhibits the reaction [CCNH protein binds to and results in increased phosphorylation of PML protein mutant form] (PMID 16935935)
- Tretinoin inhibits the reaction [CCNH protein binds to and results in increased phosphorylation of RARA protein mutant form] (PMID 16935935)
- [Tretinoin co-treated with Arsenic Trioxide] results in increased expression of CCR1 mRNA (PMID 15894607)
- caffeic acid phenethyl ester promotes the reaction [Tretinoin results in increased expression of CD14 protein] (PMID 16766008)
- [salvin co-treated with Tretinoin] results in increased expression of CD14 protein (PMID 11504768)
- Tretinoin promotes the reaction [HOXC4 protein results in increased expression of CD14 mRNA] (PMID 16019559)
- [Arsenic Trioxide co-treated with Tretinoin] results in increased expression of CD1D mRNA (PMID 38179723)
- Dactinomycin inhibits the reaction [Tretinoin results in increased expression of CD1D mRNA] (PMID 17392484)
- Ro 41-5253 inhibits the reaction [Tretinoin results in increased expression of CD1D mRNA] (PMID 17392484)
- Tretinoin promotes the reaction [RARA protein binds to CD1D promoter] (PMID 17392484)
- Tretinoin promotes the reaction [RARG protein binds to CD1D promoter] (PMID 17392484)
- Tretinoin promotes the reaction [RXRA protein binds to CD1D promoter] (PMID 17392484)
- CSF3 protein promotes the reaction [Tretinoin results in increased expression of CD33 protein] (PMID 12627849)
- [Tretinoin co-treated with Ascorbic Acid] results in decreased expression of CD34 mRNA (PMID 16443354)
- 2-(2-chloro-4-iodophenylamino)-N-cyclopropylmethoxy-3,4-difluorobenzamide inhibits the reaction [Tretinoin results in increased expression of CD38 protein] (PMID 17077328)
- [Arsenic Trioxide co-treated with Tretinoin] results in increased expression of CD38 mRNA (PMID 38179723)
- Cycloheximide affects the reaction [Tretinoin results in increased expression of CD38 mRNA] (PMID 21393419)
- PRKCD mutant form inhibits the reaction [Tretinoin results in increased expression of CD38 mRNA] (PMID 21393419)
- PTK2 protein inhibits the reaction [Tretinoin results in increased expression of CD38 protein] (PMID 16226872)
- Ro 31-8220 inhibits the reaction [Tretinoin results in increased expression of CD38 mRNA] (PMID 21393419)
- rottlerin inhibits the reaction [Tretinoin results in increased expression of CD38 mRNA] (PMID 21393419)
- rottlerin inhibits the reaction [Tretinoin results in increased expression of CD38 protein] (PMID 21393419)
- [Tretinoin co-treated with Ascorbic Acid] results in decreased expression of CD40 mRNA (PMID 16443354)
- CD40LG protein promotes the reaction [Tretinoin results in increased expression of CD83 protein] (PMID 15454112)
- [sodium arsenite co-treated with Tretinoin] results in increased expression of CD44 protein (PMID 39571964)
- [Tretinoin co-treated with Arsenic Trioxide] results in increased expression of CD44 mRNA (PMID 15894607)
- [Tretinoin co-treated with Arsenic Trioxide] results in increased expression of CD52 mRNA (PMID 15894607)
- Thiophenes analog promotes the reaction [Tretinoin results in increased expression of CD53 mRNA] (PMID 16140955)
- [Tretinoin co-treated with Arsenic Trioxide] results in increased expression of CD53 mRNA (PMID 15894607)
- [sodium arsenite co-treated with Tretinoin] results in decreased expression of CD58 protein (PMID 39571964)
- CSF2 protein promotes the reaction [Tretinoin results in increased expression of CD83 protein] (PMID 15454112)
- [Tretinoin co-treated with Arsenic Trioxide] results in decreased expression of CD99P1 mRNA (PMID 15894607)
- [Tretinoin co-treated with Arsenic Trioxide] results in decreased expression of CDC42EP3 mRNA (PMID 15894607)
- Arsenic Trioxide promotes the reaction [Tretinoin results in increased expression of CDH1 mRNA] (PMID 30093655)
- Tretinoin promotes the reaction [Arsenic Trioxide results in increased expression of CDH1 mRNA] (PMID 30093655)
- U 0126 inhibits the reaction [Tretinoin results in increased expression of CDH2 protein] (PMID 16149052)
- CDK1 protein affects the reaction [Tretinoin results in increased expression of SCT mRNA] (PMID 16888198)
- [sodium arsenite co-treated with Tretinoin] results in decreased expression of CDK11A protein (PMID 39571964)
- [Tretinoin co-treated with Ascorbic Acid] results in increased expression of CDK11A mRNA (PMID 16443354)
- [Tretinoin co-treated with IFNG protein] results in decreased expression of CDK2 protein (PMID 17960384)
- Tretinoin promotes the reaction [Tetradecanoylphorbol Acetate results in increased activity of CDK2 protein] (PMID 12421932)
- CYP26A1 protein inhibits the reaction [[Tretinoin co-treated with Hydrogen Peroxide] results in increased expression of CDKN1A protein] (PMID 15703382)
- MIR106A mRNA inhibits the reaction [Tretinoin results in increased expression of CDKN1A mRNA] (PMID 29743969)
- [N1-(2-aminophenyl)-N8-phenyloctanediamide co-treated with Tretinoin] results in increased expression of CDKN1A (PMID 17341627)
- romidepsin promotes the reaction [Tretinoin results in increased expression of CDKN1A mRNA] (PMID 16223781)
- Thiophenes analog promotes the reaction [Tretinoin results in increased expression of CDKN1A protein] (PMID 16140954)
- [Tretinoin binds to and affects the activity of RARA protein] which results in increased activity of CDKN1A protein (PMID 16765349)
- [Tretinoin co-treated with Butyrates] results in increased expression of CDKN1A mRNA (PMID 12130515)
- [Tretinoin co-treated with CXCL12 protein] results in increased expression of CDKN1A protein (PMID 17656649)
- [Tretinoin co-treated with hexamethylene bisacetamide] results in increased expression of CDKN1A mRNA (PMID 12130515)
- [Tretinoin co-treated with Hydrogen Peroxide] results in increased expression of CDKN1A protein (PMID 15703382)
- [Tretinoin co-treated with TGFB1 protein] results in increased expression of CDKN1A protein (PMID 16242776)
- Tretinoin inhibits the reaction [[Copper binds to Isatin binds to trimethylenediamine] which results in increased expression of CDKN1A protein] (PMID 17327230)
- Tretinoin promotes the reaction [Butyrates results in increased expression of CDKN1A mRNA] (PMID 17431121)
- Tretinoin promotes the reaction [Butyrates results in increased expression of CDKN1A protein] (PMID 17431121)
- Tretinoin promotes the reaction [caffeic acid phenethyl ester results in increased expression of CDKN1A protein] (PMID 16766008)
- Tretinoin promotes the reaction [trichostatin A results in increased expression of CDKN1A mRNA] (PMID 17431121)
- Tretinoin promotes the reaction [trichostatin A results in increased expression of CDKN1A protein] (PMID 17431121)
- Tretinoin promotes the reaction [Vorinostat results in increased expression of CDKN1A mRNA] (PMID 17431121)
- Tretinoin promotes the reaction [Vorinostat results in increased expression of CDKN1A protein] (PMID 17431121)
- Ro 41-5253 inhibits the reaction [Tretinoin promotes the reaction [Tetradecanoylphorbol Acetate results in decreased expression of CDKN1B protein]] (PMID 12421932)
- Staurosporine inhibits the reaction [Tretinoin results in increased phosphorylation of CDKN1B protein] (PMID 16618747)
- Thiophenes analog promotes the reaction [Tretinoin results in increased expression of CDKN1B protein] (PMID 16140954)
- [Tretinoin co-treated with IFNG protein] results in increased expression of CDKN1B protein (PMID 17960384)
- Tretinoin inhibits the reaction [[[PDGFB protein binds to PDGFB protein] which co-treated with INS protein] results in decreased expression of CDKN1B protein] (PMID 11348869)
- Tretinoin promotes the reaction [Butyrates results in increased expression of CDKN1B mRNA] (PMID 17431121)
- Tretinoin promotes the reaction [Butyrates results in increased expression of CDKN1B protein] (PMID 17431121)
- Tretinoin promotes the reaction [Tetradecanoylphorbol Acetate results in decreased expression of CDKN1B protein] (PMID 12421932)
- Tretinoin promotes the reaction [trichostatin A results in increased expression of CDKN1B mRNA] (PMID 17431121)
- Tretinoin promotes the reaction [trichostatin A results in increased expression of CDKN1B protein] (PMID 17431121)
- Tretinoin promotes the reaction [Vorinostat results in increased expression of CDKN1B mRNA] (PMID 17431121)
- Tretinoin promotes the reaction [Vorinostat results in increased expression of CDKN1B protein] (PMID 17431121)
- Tretinoin results in increased expression of and results in decreased degradation of CDKN1B protein (PMID 15695403)
- [Tretinoin results in increased ubiquitination of and results in increased degradation of SKP2 protein] which results in increased expression of CDKN1B protein (PMID 11595732)
- [Tretinoin co-treated with Arsenic Trioxide] results in increased expression of CDKN2D mRNA (PMID 15894607)
- Tretinoin inhibits the reaction [4-(5-benzo(1,3)dioxol-5-yl-4-pyridin-2-yl-1H-imidazol-2-yl)benzamide promotes the reaction [Chir 99021 results in increased expression of CDX1 mRNA]] (PMID 31711903)
- PTK2 protein inhibits the reaction [Tretinoin promotes the reaction [CEBPA protein binds to RB1 protein]] (PMID 16226872)
- PTK2 protein inhibits the reaction [Tretinoin results in increased activity of CEBPA protein] (PMID 16226872)
- SET protein affects the reaction [Tretinoin results in decreased expression of CEBPA protein] (PMID 34058077)
- Tretinoin affects the reaction [SET protein affects the expression of CEBPA protein] (PMID 34058077)
- Tretinoin promotes the reaction [CEBPA protein binds to MIR223 promoter] (PMID 16325577)
- Tretinoin promotes the reaction [CEBPA protein binds to RB1 protein] (PMID 16226872)
- Tretinoin promotes the reaction [CEBPA protein results in increased expression of MIR223 mRNA] (PMID 16325577)
- 2-bromopalmitate promotes the reaction [Tretinoin results in increased expression of CEBPB mRNA] (PMID 30076181)
- [Tretinoin co-treated with Arsenic Trioxide] results in increased expression of CEBPB mRNA (PMID 15894607)
- [Tretinoin co-treated with CXCL12 protein] results in increased expression of CEBPB protein (PMID 17656649)
- Tretinoin inhibits the reaction [DAXX protein binds to CEBPB protein] (PMID 19690170)
- Tretinoin promotes the reaction [CEBPB protein binds to CXCL12 promoter] (PMID 17656649)
- Tretinoin promotes the reaction [CEBPB protein binds to SPI1 promoter] (PMID 16352814)
- [Tretinoin co-treated with Arsenic Trioxide] results in decreased expression of CEBPD mRNA (PMID 15894607)
- 3-phenoxybenzoic acid inhibits the reaction [Tretinoin results in increased expression of CEBPE mRNA] (PMID 29945211)
- Acetylcysteine inhibits the reaction [3-phenoxybenzoic acid inhibits the reaction [Tretinoin results in increased expression of CEBPE mRNA]] (PMID 29945211)
- Acetylcysteine inhibits the reaction [cypermethrin inhibits the reaction [Tretinoin results in increased expression of CEBPE mRNA]] (PMID 29945211)
- Arsenic Trioxide inhibits the reaction [Tretinoin results in increased expression of CEBPE mRNA] (PMID 16184197)
- [Auranofin co-treated with Tretinoin] results in increased expression of CEBPE protein (PMID 15159275)
- benzyloxycarbonylleucyl-leucyl-leucine aldehyde promotes the reaction [Tretinoin results in increased expression of CEBPE protein] (PMID 20945414)
- cypermethrin inhibits the reaction [Tretinoin results in increased expression of CEBPE mRNA] (PMID 29945211)
- MIR106A mRNA inhibits the reaction [Tretinoin results in increased expression of CEBPE mRNA] (PMID 29743969)
- STAT1 protein affects the reaction [Tretinoin results in increased expression of CEBPE protein] (PMID 16918696)
- [Tretinoin co-treated with Arsenic Trioxide co-treated with Butyrates] results in increased expression of CEBPE mRNA (PMID 12130515)
- [Tretinoin co-treated with Arsenic Trioxide co-treated with hexamethylene bisacetamide] results in increased expression of CEBPE mRNA (PMID 12130515)
- [Tretinoin co-treated with Arsenic Trioxide] results in increased expression of CEBPE mRNA (PMID 12130515)
- [Tretinoin co-treated with hexamethylene bisacetamide] results in increased expression of CEBPE mRNA (PMID 12130515)
- Tretinoin promotes the reaction [caffeic acid phenethyl ester results in increased expression of CEBPE protein] (PMID 16766008)
- [Tretinoin co-treated with Etoposide] results in increased expression of CETP mRNA (PMID 25914138)
- [Tretinoin co-treated with Teniposide] results in increased expression of CETP mRNA (PMID 25914138)
- Tretinoin promotes the reaction [Etoposide promotes the reaction [RXRA protein results in increased expression of CETP mRNA]] (PMID 25914138)
- Tretinoin promotes the reaction [Etoposide results in increased expression of CETP protein] (PMID 25914138)
- Tretinoin promotes the reaction [RXRA protein results in increased expression of CETP mRNA] (PMID 25914138)
- Tretinoin promotes the reaction [Teniposide promotes the reaction [RXRA protein results in increased expression of CETP mRNA]] (PMID 25914138)
- Tretinoin promotes the reaction [Teniposide results in increased expression of CETP protein] (PMID 25914138)
- [Tretinoin co-treated with TGFB1 protein] results in increased expression of CFLAR protein (PMID 16242776)
- Tretinoin promotes the reaction [Rosiglitazone results in decreased expression of CFLAR mRNA] (PMID 19467017, 19731824)
- anatoxin a promotes the reaction [Tretinoin results in increased expression of CHAT mRNA] (PMID 38070836)
- [Tretinoin co-treated with Arsenic Trioxide] results in decreased expression of CHI3L1 mRNA (PMID 15894607)
- [sodium arsenite co-treated with Tretinoin] results in increased expression of CIRBP protein (PMID 39571964)
- STAT1 protein promotes the reaction [Tretinoin results in increased expression of CLIP1 mRNA] (PMID 16574066)
- Dactinomycin inhibits the reaction [Tretinoin results in increased expression of CLMN mRNA] (PMID 16688769)
- [Arsenic Trioxide co-treated with Tretinoin] results in decreased expression of CLSTN2 mRNA (PMID 38179723)
- [sodium arsenite co-treated with Tretinoin] results in increased expression of CLTA protein (PMID 39571964)
- [sodium arsenite co-treated with Tretinoin] results in increased expression of CLU protein (PMID 39571964)
- [sodium arsenite co-treated with Tretinoin] results in decreased expression of CLYBL protein (PMID 39571964)
- [sodium arsenite co-treated with Tretinoin] results in increased expression of CNRIP1 protein (PMID 39571964)
- [Tretinoin co-treated with CNTF protein] results in increased expression of PRKCD mRNA alternative form (PMID 17017122)
- [Tretinoin co-treated with CNTF protein] results in increased expression of TH (PMID 17017122)
- Tretinoin inhibits the reaction [TGFB1 results in increased expression of COL1A1 mRNA] (PMID 21274875)
- Tretinoin inhibits the reaction [TGFB1 results in increased expression of COL1A1 protein] (PMID 21274875)
- [Tretinoin co-treated with Arsenic Trioxide] results in decreased expression of COL21A1 mRNA (PMID 15894607)
- [Chenodeoxycholic Acid co-treated with Tretinoin] results in decreased expression of CORO1A mRNA (PMID 16040207)
- [Tretinoin co-treated with Arsenic Trioxide] results in increased expression of COTL1 mRNA (PMID 15894607)
- [sodium arsenite co-treated with Tretinoin] results in decreased expression of COX17 protein (PMID 39571964)
- [IFNB1 protein co-treated with Tretinoin] results in increased expression of COX2 protein (PMID 16826196)
- [sodium arsenite co-treated with Tretinoin] results in decreased expression of COX2 protein (PMID 39571964)
- [IFNB1 protein co-treated with Tretinoin] results in increased expression of COX4I1 protein (PMID 16826196)
- [sodium arsenite co-treated with Tretinoin] results in decreased expression of COX7A2 protein (PMID 39571964)
- [sodium arsenite co-treated with Tretinoin] results in decreased expression of CPSF3 protein (PMID 39571964)
- [Tretinoin co-treated with Ascorbic Acid] results in decreased expression of CR2 mRNA (PMID 16443354)
- CRABP1 protein results in decreased susceptibility to Tretinoin (PMID 16254461)
- [sodium arsenite co-treated with Tretinoin] results in decreased expression of CRABP1 protein (PMID 39571964)
- CRABP2 protein results in increased susceptibility to Tretinoin (PMID 16166294)
- R116010 promotes the reaction [Tretinoin results in increased expression of CRABP2 mRNA] (PMID 17486130)
- [sodium arsenite co-treated with Tretinoin] results in decreased expression of CRABP2 protein (PMID 39571964)
- Tretinoin binds to and affects the folding of and affects the localization of CRABP2 protein (PMID 16979656)
- [Tretinoin co-treated with alpha-Tocopherol] results in increased expression of CRABP2 mRNA (PMID 15225641)
- [Tretinoin co-treated with alpha-Tocopherol] results in increased expression of CRABP2 protein (PMID 15225641)
- [Tretinoin co-treated with delta-tocopherol] results in increased expression of CRABP2 mRNA (PMID 15225641)
- [Tretinoin co-treated with gamma-Tocopherol] results in increased expression of CRABP2 mRNA (PMID 15225641)
- bisindolylmaleimide I inhibits the reaction [Tretinoin results in increased phosphorylation of CREB1 protein] (PMID 16280361)
- Ro 31-8220 inhibits the reaction [Tretinoin results in increased phosphorylation of CREB1 protein] (PMID 16280361)
- RPS6KA1 protein promotes the reaction [Tretinoin results in increased phosphorylation of CREB1 protein] (PMID 16280361)
- RPS6KA3 protein promotes the reaction [Tretinoin results in increased phosphorylation of CREB1 protein] (PMID 16280361)
- U 0126 inhibits the reaction [Tretinoin results in increased phosphorylation of CREB1 protein] (PMID 16280361)
- Tretinoin inhibits the reaction [[CREBBP protein binds to MAPK3 promoter] which affects the expression of MAPK3 mRNA] (PMID 16050810)
- Tretinoin promotes the reaction [CREBBP protein binds to HAS2 promoter] (PMID 17307735)
- Tretinoin promotes the reaction [CREBBP protein binds to PDK4 promoter] (PMID 16757381)
- Tretinoin promotes the reaction [CREBBP protein binds to RARA protein] (PMID 16417649)
- Tretinoin promotes the reaction [NR6A1 protein binds to CRIPTO promoter] (PMID 16954206)
- Tretinoin promotes the reaction [NR6A1 protein binds to CRIPTO3 promoter] (PMID 16954206)
- Thiophenes analog promotes the reaction [Tretinoin results in decreased expression of CSE1L mRNA] (PMID 16140955)
- Bucladesine promotes the reaction [Tretinoin results in increased expression of CSF1R mRNA] (PMID 8445950)
- CSF1R promotes the reaction [Tretinoin results in decreased phosphorylation of RB1 protein] (PMID 9158000)
- CSF1R results in increased susceptibility to Tretinoin (PMID 9158000)
- [LCP2 protein co-treated with CSF1R protein] promotes the reaction [Tretinoin results in increased expression of PXN protein] (PMID 16439309)
- [LCP2 protein co-treated with CSF1R protein] promotes the reaction [Tretinoin results in increased phosphorylation of MAPK1 protein] (PMID 16439309)
- [LCP2 protein co-treated with CSF1R protein] promotes the reaction [Tretinoin results in increased phosphorylation of MAPK3 protein] (PMID 16439309)
- TNF protein promotes the reaction [Tretinoin results in increased expression of CSF1R mRNA] (PMID 8445950)
- CSF3 protein inhibits the reaction [Tretinoin results in decreased uptake of Arsenic Trioxide] (PMID 22940758)
- CSF3 protein promotes the reaction [Tretinoin results in increased expression of ITGAL protein] (PMID 18055984)
- CSF3 protein promotes the reaction [Tretinoin results in increased expression of ITGAM protein] (PMID 18055984)
- CSF3 protein promotes the reaction [Tretinoin results in increased expression of ITGB2 protein] (PMID 18055984)
- CSF3 protein promotes the reaction [Tretinoin results in increased expression of MME protein] (PMID 12627849)
- 3-phenoxybenzoic acid inhibits the reaction [Tretinoin results in increased expression of CSF3R mRNA] (PMID 29945211)
- Acetylcysteine inhibits the reaction [3-phenoxybenzoic acid inhibits the reaction [Tretinoin results in increased expression of CSF3R mRNA]] (PMID 29945211)
- Acetylcysteine inhibits the reaction [cypermethrin inhibits the reaction [Tretinoin results in increased expression of CSF3R mRNA]] (PMID 29945211)
- cypermethrin inhibits the reaction [Tretinoin results in increased expression of CSF3R mRNA] (PMID 29945211)
- [sodium arsenite co-treated with Tretinoin] results in decreased expression of CTCF protein (PMID 39571964)
- Arsenic Trioxide promotes the reaction [Tretinoin results in decreased expression of CTNNB1 protein] (PMID 30093655)
- Tretinoin promotes the reaction [Arsenic Trioxide results in decreased expression of CTNNB1 protein] (PMID 30093655)
- [sodium arsenite co-treated with Tretinoin] results in decreased expression of CTNND1 protein (PMID 39571964)
- [Tretinoin co-treated with Arsenic Trioxide] results in increased expression of CTPS1 mRNA (PMID 15894607)
- Tretinoin promotes the reaction [AG 1879 results in increased expression of CTSD protein] (PMID 23864846)
- [Tretinoin co-treated with Arsenic Trioxide] results in decreased expression of CTSG mRNA (PMID 15894607)
- [Tretinoin co-treated with Arsenic Trioxide] results in decreased expression of CTSH mRNA (PMID 15894607)
- [Tretinoin co-treated with Arsenic Trioxide] results in increased expression of CTTN mRNA (PMID 15894607)
- [Tretinoin co-treated with CXCL12 protein] results in increased expression of PTK2B protein (PMID 17656649)
- Dexamethasone promotes the reaction [Tretinoin results in increased secretion of CXCL8 protein] (PMID 17235257)
- Thiophenes analog promotes the reaction [Tretinoin results in increased expression of CXCL8 mRNA] (PMID 16140955)
- [Tretinoin co-treated with Arsenic Trioxide] results in increased expression of CXCL8 mRNA (PMID 15894607)
- [Tretinoin co-treated with CXCL8 protein] results in increased expression of CYP26A1 mRNA (PMID 17218384)
- Tretinoin promotes the reaction [CXCL8 protein results in increased expression of HOXA1 mRNA polymorphism] (PMID 17218384)
- [Tretinoin co-treated with Ascorbic Acid] results in increased expression of CXCL9 mRNA (PMID 16443354)
- [Tretinoin co-treated with Ascorbic Acid] results in increased expression of CXCR5 mRNA (PMID 16443354)
- [Tretinoin co-treated with Arsenic Trioxide] results in increased expression of CXXC5 mRNA (PMID 15894607)
- [sodium arsenite co-treated with Tretinoin] results in increased expression of CYB5B protein (PMID 39571964)
- [Tretinoin co-treated with Arsenic Trioxide] results in increased expression of CYBB mRNA (PMID 15894607)
- [IFNB1 protein co-treated with Tretinoin] affects the localization of CYCS protein (PMID 16826196)
- [Tretinoin co-treated with Arsenic Trioxide] results in increased expression of CYFIP2 mRNA (PMID 15894607)
- [Tretinoin co-treated with Ascorbic Acid] results in decreased expression of CYP19A1 mRNA (PMID 16443354)
- CYP1A1 protein results in increased hydroxylation of Tretinoin (PMID 10874126)
- RARA protein affects the reaction [Tretinoin results in decreased expression of CYP1A1 mRNA] (PMID 22177959)
- [Tretinoin co-treated with Arsenic Trioxide] results in increased expression of CYP1A1 mRNA (PMID 15894607)
- [Tretinoin co-treated with Tetrachlorodibenzodioxin] results in increased expression of CYP1A1 mRNA (PMID 21376804)
- Tretinoin inhibits the reaction [Clobetasol results in increased expression of CYP1A1 mRNA] (PMID 7697808)
- Tretinoin inhibits the reaction [Coal Tar results in increased expression of CYP1A1 mRNA] (PMID 7697808)
- Tretinoin inhibits the reaction [Tetrachlorodibenzodioxin results in increased expression of CYP1A1 mRNA] (PMID 15075337)
- Tretinoin promotes the reaction [Tetrachlorodibenzodioxin results in increased expression of CYP1A1 mRNA] (PMID 11368516)
